# hadB-Rv0637 (UPF0336 protein Rv0637, I6WYY7, P9WFJ9), Mycobacterium tuberculosis H37Rv

Lipid metabolism enzyme curated in SwissLipids (SLC:000000033). Curated reactions: 5.

- (2E)-octenoyl-[ACP] + H2O => (3R)-hydroxyoctanoyl-[ACP] [RHEA:41846]
- (2E)-dodecenoyl-CoA + H2O => (3R)-3-hydroxydodecanoyl-CoA [RHEA:44026]
- (2E)-hexadecenoyl-CoA + H2O => (3R)-hydroxyhexadecanoyl-CoA [RHEA:39161]
- (2E)-eicosenoyl-CoA + H2O => (3R)-hydroxyeicosanoyl-CoA [RHEA:39177]
- (2E)-decenoyl-CoA + H2O => (3R)-3-hydroxydecanoyl-CoA [RHEA:45994]